# 1-phosphatidylinositol-5-phosphate 4-kinase (3-hydroxy-3-methylglutaryl-CoA transporter, ?, UniProt Z0Z000)

Organism: not recorded

## Reactions catalysed
1-phosphatidyl-1D-myo-inositol 5-phosphate + Adenosine triphosphate => 1-phosphatidyl-1D-myo-inositol 4,5-bisphosphate + Adenosine diphosphate + Hydrogen Ion

## Function
3-hydroxy-3-methylglutaryl-CoA transporter is a predicted transporter localized to the mitochondria inner membrane that is theorized to import 3-hydroxy-3-methylglutaryl-CoA into the mitochondrial matrix from the cytosol.